Organism: Francisella tularensis subsp. holarctica (strain OSU18)

Member: Glucose-6-phosphate isomerase, gene pgi (FTH_1430), UniProt Q0BKZ2, EC 5.3.1.9
  alpha-D-glucose 6-phosphate = beta-D-fructose 6-phosphate [RHEA:11816]
  Location: Cytoplasm
  Function: Catalyzes the reversible isomerization of glucose-6-phosphate to fructose-6-phosphate.
  Evidence for the pathway: by sequence model
Member: Triosephosphate isomerase, gene tpiA (FTH_1716), UniProt Q0BKA0, EC 5.3.1.1
  D-glyceraldehyde 3-phosphate = dihydroxyacetone phosphate [RHEA:18585]
  Location: Cytoplasm
  Function: Involved in the gluconeogenesis. Catalyzes stereospecifically the conversion of dihydroxyacetone phosphate (DHAP) to D-glyceraldehyde-3-phosphate (G3P).
  Evidence for the pathway: by sequence model

Pathway: gluconeogenesis (carbohydrate biosynthesis) in Francisella tularensis subsp. holarctica (strain OSU18).
